Pyridoxal 5'-phosphate salvage in Cupriavidus metallidurans (strain ATCC 43123 / DSM 2839 / NBRC 102507 / CH34) (Ralstonia metallidurans)

Class: Cofactor metabolism

Sub-pathway: pyridoxal 5'-phosphate from pyridoxal
Step 1 of 1: Pyridoxine/pyridoxal/pyridoxamine kinase, gene pdxK (Rmet_4114), UniProt Q1LFU5, EC 2.7.1.35
  pyridoxal + ATP = pyridoxal 5'-phosphate + ADP + H(+) [RHEA:10224]
  pyridoxine + ATP = pyridoxine 5'-phosphate + ADP + H(+) [RHEA:25108]
  pyridoxamine + ATP = pyridoxamine 5'-phosphate + ADP + H(+) [RHEA:25104]
  Cofactors: Mg(2+)
  Evidence for the pathway: by sequence model

Sub-pathway: pyridoxamine 5'-phosphate from pyridoxamine
Step 1 of 1: Pyridoxine/pyridoxal/pyridoxamine kinase, gene pdxK (Rmet_4114), UniProt Q1LFU5, EC 2.7.1.35
  pyridoxal + ATP = pyridoxal 5'-phosphate + ADP + H(+) [RHEA:10224]
  pyridoxine + ATP = pyridoxine 5'-phosphate + ADP + H(+) [RHEA:25108]
  pyridoxamine + ATP = pyridoxamine 5'-phosphate + ADP + H(+) [RHEA:25104]
  Cofactors: Mg(2+)
  Function: B6-vitamer kinase involved in the salvage pathway of pyridoxal 5'-phosphate (PLP). Catalyzes the phosphorylation of pyridoxine (PN), pyridoxal (PL), and pyridoxamine (PM), forming their respective 5'-phosphorylated esters, i.e. PNP, PLP and PMP.
  Evidence for the pathway: by sequence model

Sub-pathway: pyridoxal 5'-phosphate from pyridoxamine 5'-phosphate
Step 1 of 1: Pyridoxine/pyridoxamine 5'-phosphate oxidase, gene pdxH (Rmet_2642), UniProt Q1LK07, EC 1.4.3.5
  pyridoxamine 5'-phosphate + O2 + H2O = pyridoxal 5'-phosphate + H2O2 + NH4(+) [RHEA:15817]
  pyridoxine 5'-phosphate + O2 = pyridoxal 5'-phosphate + H2O2 [RHEA:15149]
  Cofactors: FMN
  Function: Catalyzes the oxidation of either pyridoxine 5'-phosphate (PNP) or pyridoxamine 5'-phosphate (PMP) into pyridoxal 5'-phosphate (PLP).
  Evidence for the pathway: by sequence model

Sub-pathway: pyridoxine 5'-phosphate from pyridoxine
Step 1 of 1: Pyridoxine/pyridoxal/pyridoxamine kinase, gene pdxK (Rmet_4114), UniProt Q1LFU5, EC 2.7.1.35
  pyridoxal + ATP = pyridoxal 5'-phosphate + ADP + H(+) [RHEA:10224]
  pyridoxine + ATP = pyridoxine 5'-phosphate + ADP + H(+) [RHEA:25108]
  pyridoxamine + ATP = pyridoxamine 5'-phosphate + ADP + H(+) [RHEA:25104]
  Cofactors: Mg(2+)
  Evidence for the pathway: by sequence model

Sub-pathway: pyridoxal 5'-phosphate from pyridoxine 5'-phosphate
Step 1 of 1: Pyridoxine/pyridoxamine 5'-phosphate oxidase, gene pdxH (Rmet_2642), UniProt Q1LK07, EC 1.4.3.5
  pyridoxamine 5'-phosphate + O2 + H2O = pyridoxal 5'-phosphate + H2O2 + NH4(+) [RHEA:15817]
  pyridoxine 5'-phosphate + O2 = pyridoxal 5'-phosphate + H2O2 [RHEA:15149]
  Cofactors: FMN
  Evidence for the pathway: by sequence model
